Estradiol
Pelophylax nigromaculatus, Comparative Toxicogenomics Database, MeSH D004958

Effects on cell and tissue processes:
- Estradiol results in increased negative regulation of neuronal action potential, in Sciatic Nerve (PMID 28955742)
- Estradiol results in decreased neuronal action potential propagation, in Sciatic Nerve (PMID 28955742)
- [cyproconazole results in increased positive regulation of estrogen biosynthetic process] which results in increased abundance of Estradiol, in Tissues (PMID 30639745)
